# ATP:erythritol 4-phosphotransferase
KEGG reaction R02430

## Equation
ATP + Erythritol <=> ADP + D-Erythritol 4-phosphate

## Compounds
* ATP (C00002, C10H16N5O13P3)
* ADP (C00008, C10H15N5O10P2)
* Erythritol (C00503, C4H10O4)
* D-Erythritol 4-phosphate (C03494, C4H11O7P)

## Substrate-product pairs
* ATP / ADP (RC00002)
* Erythritol / D-Erythritol 4-phosphate (RC00017)

## Enzymes
* erythritol kinase (D-erythritol 4-phosphate-forming) (EC 2.7.1.27)

## Cross-references
* RHEA: 20711
